nostrin
KEGG ortholog K20126
Symbol: NOSTRIN

Functional classification:
  KEGG Orthology (KO) > Brite Hierarchies > Protein families: genetic information processing > Membrane trafficking
  Membrane trafficking > Endocytosis > Bin/Amphiphysin/Rvs (BAR) family proteins > F-BAR proteins

Genes in model organisms:
  Homo sapiens (human): NOSTRIN
  Mus musculus (house mouse): Nostrin
  Drosophila melanogaster (fruit fly): Nost
  Caenorhabditis elegans (nematode): C36E8.4
  Rattus norvegicus (rat): Nostrin
  Danio rerio (zebrafish): nostrin

References:
  Schilling K et al. Translocation of endothelial nitric-oxide synthase involves a ternary complex with caveolin-1 and NOSTRIN. Mol Biol Cell 17:3870-80 (2006) doi:10.1091/mbc.E05-08-0709
